Zymosan
Bathymodiolus azoricus, Comparative Toxicogenomics Database, MeSH D015054

Zymosan results in increased phosphorylation of protein:
- MAPK1, MAPK3 (PMID 19041413)

Zymosan results in increased expression of protein modified form:
- MAPK14 (PMID 19041413)
